# NikR regulon

Organism: Helicobacter pylori 26695
Source: CollecTF

Repressed targets (3):
- HP1512: site TATTATTAAATAGAATAATGTAATAATA at NC_000915.1:1584359-1584386, Consensus search, EMSA, qPCR [quantitative real-time], PMID 17030579; site TATTATTAAATAGAATAATGTAATA at NC_000915.1:1584359-1584383, Ad-hoc quantitative phenotype observation, DNAse footprinting, Northern blot, PMID 17015456
- HP1400: site CATTATTAAGTTTTTTTTGTTTTTA at NC_000915.1:1461319-1461343, Ad-hoc quantitative phenotype observation, DNAse footprinting, Northern blot, PMID 17015456
- HP1338: site GCATGAGTTCGTTAAAAGCCGCTCATGC at NC_000915.1:1398794-1398821, Beta-gal reporter assay, EMSA, RNA dot blot, Site directed mutagenesis, PMID 12890020

Regulator gene: O25896
